Candidate Homo sapiens genes, from OCR of the figure and alias matching: TGFB3, TGFB1, DYM, TGFB2, SRF

Caption: An MKL2/TGFβ signaling pathway is required for vascular patterning and stabilization of the great arteries during embryonic development. The transcriptional co-activator MKL2 transduces multiple signals in vascular SMCs that promote translocation of MKL2 (bound to G-actin) to the nucleus, where it physically associates with SRF. This, in turn, promotes SRF binding to CArG boxes, which activates transcription of the Tgfb2 gene and other genes encoding TGFβ signaling molecules. Activation of TGFβ signaling activates expression genes that encode key components of the ECM, including fibronectin, fibrillin and Col4a1. The ECM, in turn, feeds back on vascular SMCs, reinforcing the contractile SMC phenotype and leading to organization of the tunica media that is required for stabilization of the great arteries. In addition, MKL2 promotes SMC differentiation of the great arteries via binding to SRF, which in turn binds to CArG boxes that control expression of genes encoding SMC contractile proteins. Expression of SMC contractile proteins influences expression of TGFβ signaling and TGFβ-regulated genes encoding ECM, and visa versa, serving to define an MKL2/SRF molecular program required for vascular development and patterning in the embryo. Pathways identified in the experiments described in this work are shown in red.
Paper: Myocardin-like protein 2 regulates TGFβ signaling in embryonic stem cells and the developing vasculature. Jian Li, et al. Development. 2012 Oct 1;139(19):3531-3542. PMC3436110, Fig. 7
Pathway figure: An MKL2/TGFB signaling pathway is required for vascular patterning and stabilization of the great arteries during embryonic development
